Pathway: Secondary bile acid biosynthesis
KEGG reference pathway map00121
Class: Metabolism > Lipid metabolism

The secondary bile acids are derived from the primary bile acids by the enzymatic action of intestinal bacteria through the process of deconjugation and dehydroxylation. The secondary bile acids in humans include deoxycholic acid and lithocholic acid, formed from the 7alpha-dehydroxylation of cholic acid and chenodeoxycholic acid, respectively.

Orthologs on the map
- 7-alpha-hydroxysteroid dehydrogenase (hdhA, K00076) [EC 1.1.1.159]: E. coli hdhA
- choloylglycine hydrolase (cbh, bsh, K01442) [EC 3.5.1.24]
- 3-dehydro-bile acid Delta4,6-reductase (baiN, K07007) [EC 1.3.1.114]
- bile acid-coenzyme A ligase (baiB, K15868) [EC 6.2.1.7]
- 3alpha-hydroxy bile acid-CoA-ester 3-dehydrogenase (baiA, K15869) [EC 1.1.1.395]
- 3-oxocholoyl-CoA 4-desaturase (baiCD, K15870) [EC 1.3.1.115]
- bile acid CoA-transferase (baiF, K15871) [EC 2.8.3.25]
- bile-acid 7alpha-dehydratase (baiE, K15872) [EC 4.2.1.106]
- 7beta-hydroxy-3-oxochol-24-oyl-CoA 4-desaturase (baiH, K15873) [EC 1.3.1.116]
- bile acid 7beta-dehydratase (baiI, K15874)
- 3alpha-hydroxycholanate dehydrogenase (NAD+) (K22604) [EC 1.1.1.52]
- 3alpha-hydroxycholanate dehydrogenase (NADP+) (baiA, K22605) [EC 1.1.1.392]
- 3beta-hydroxycholanate 3-dehydrogenase (NAD+) (K22606) [EC 1.1.1.391]
- 3beta-hydroxycholanate 3-dehydrogenase (NADP+) (K22607) [EC 1.1.1.393]
- 7beta-hydroxysteroid dehydrogenase (NADP+) (K23231) [EC 1.1.1.201]

Compounds
- Cholic acid (C00695)
- Glycocholate (C01921)
- Chenodeoxycholate (C02528)
- Lithocholic acid (C03990)
- Deoxycholic acid (C04483)
- Taurocholate (C05122)
- Chenodeoxycholoyl-CoA (C05337)
- Taurochenodeoxycholate (C05465)
- Glycochenodeoxycholate (C05466)
- Ursodiol (C07880)
- Murideoxycholate (C15515)
- Hyodeoxycholate (C15517)
- Ursocholate (C17644)
- 12-Epideoxycholic acid (C17646)
- alpha-Muricholate (C17647)
- Hyocholate (C17649)
- Vulpecholate (C17650)
- alpha-Phocaecholic acid (C17651)
- beta-Phocaecholate (C17654)
- Bitocholate (C17657)
- Isolithocholate (C17658)
- Isochenodeoxycholate (C17660)
- Isoursodeoxycholate (C17662)
- Allochenodeoxycholate (C17664)
- Avicholate (C17667)
- Haemulcholate (C17668)
- Allodeoxycholate (C17687)
- Ursodeoxycholoyl-CoA (C17689)
- beta-Muricholate (C17726)
- omega-Muricholate (C17727)
- Allocholic acid (C17737)
- 3beta,12alpha-Dihydroxy-5beta-cholanoate (C20865)
- Alloavicholate (C20866)
- Avideoxycholate (C20867)
- Cygnocholate (C20868)
- Lithocholoyl-CoA (C21449)

Related pathways
- Primary bile acid biosynthesis (map00120)

References
- Hofmann AF and Hagey LR. Bile acids: chemistry, pathochemistry, biology, pathobiology, and therapeutics. Cell Mol Life Sci 65:2461-83 (2008) doi:10.1007/s00018-008-7568-6
- Ridlon JM et al. Bile salt biotransformations by human intestinal bacteria. J Lipid Res 47:241-59 (2006) doi:10.1194/jlr.R500013-JLR200
- Ridlon JM et al. Isolation and characterization of a bile acid inducible 7alpha-dehydroxylating operon in Clostridium hylemonae TN271. Anaerobe 16:137-46 (2010) doi:10.1016/j.anaerobe.2009.05.004
- Kang DJ et al. Clostridium scindens baiCD and baiH genes encode stereo-specific 7alpha/7beta-hydroxy-3-oxo-delta4-cholenoic acid oxidoreductases. Biochim Biophys Acta 1781:16-25 (2008) doi:10.1016/j.bbalip.2007.10.008
- Moschetta A et al. A phylogenetic survey of biliary lipids in vertebrates. J Lipid Res 46:2221-32 (2005) doi:10.1194/jlr.M500178-JLR200
- PubMed ids linked to this entry: 16061950, 16299351, 18047844, 18488143, 19464381
